Curated chemical-gene interactions, Comparative Toxicogenomics Database
Organism: Bos taurus

Effects on cell and tissue processes:
- [Vitamin B 12 affects amino acid biosynthetic process] which results in decreased abundance of the compound, in Plasma (PMID 17582128)

Compound: Isoleucine (MeSH D007532)
